Organism: Homo sapiens

Regulation collected from pathway and interaction resources:
- Binding partners, no direction known: SDCBP2 [HuRI, IntAct; PMID 21516116, 25416956]

Intercellular roles and location: intracellular

Target: CT45A10
Identifier: P0DMU9
Protein name: Cancer/testis antigen family 45 member A10